(9Z)-hexadecenoyl-(Kdo)2-lipid IVA (E. coli) + tetradecanoyl-[ACP] = ((9Z)-hexadecenoyl-tetradecanoyl)-(Kdo)2-lipid A + holo-[ACP]
Rhea reaction RHEA:28434

Left side:
- (9Z)-hexadecenoyl-(Kdo)2-lipid IVA (E. coli) [(KDO)2-(palmitoleoyl)-lipid IVA(6−)]: CHEBI:61520; formula C100H176N2O38P2, charge -6; SMILES CCCCCC/C=C\CCCCCCCC(=O)O[C@H](CCCCCCCCCCC)CC(=O)N[C@H]1[C@H](OC[C@H]2O[C@H](OP(=O)([O-])[O-])[C@H](NC(=O)C[C@H](O)CCCCCCCCCCC)[C@@H](OC(=O)C[C@H](O)CCCCCCCCCCC)[C@@H]2O)O[C@H](CO[C@]2(C(=O)[O-])C[C@@H](O[C@]3(C(=O)[O-])C[C@@H](O)[C@@H](O)[C@@H]([C@H](O)CO)O3)[C@@H](O)[C@@H]([C@H](O)CO)O2)[C@@H](OP(=O)([O-])[O-])[C@@H]1OC(=O)C[C@H](O)CCCCCCCCCCC
- tetradecanoyl-[ACP]: GENERIC:9648; reactive part O-(S-tetradecanoylpantetheine-4'-phosphoryl)-L-serine residue (CHEBI:78477)
Right side:
- ((9Z)-hexadecenoyl-tetradecanoyl)-(Kdo)2-lipid A [(KDO)2-(palmitoleoyl-myristoyl)-lipid A(6−)]: CHEBI:61522; formula C114H202N2O39P2, charge -6; SMILES CCCCCC/C=C\CCCCCCCC(=O)O[C@H](CCCCCCCCCCC)CC(=O)N[C@H]1[C@H](OC[C@H]2O[C@H](OP(=O)([O-])[O-])[C@H](NC(=O)C[C@H](O)CCCCCCCCCCC)[C@@H](OC(=O)C[C@H](O)CCCCCCCCCCC)[C@@H]2O)O[C@H](CO[C@]2(C(=O)[O-])C[C@@H](O[C@]3(C(=O)[O-])C[C@@H](O)[C@@H](O)[C@@H]([C@H](O)CO)O3)[C@@H](O)[C@@H]([C@H](O)CO)O2)[C@@H](OP(=O)([O-])[O-])[C@@H]1OC(=O)C[C@@H](CCCCCCCCCCC)OC(=O)CCCCCCCCCCCCC
- holo-[ACP]: GENERIC:9685; reactive part O-(pantetheine-4'-phosphoryl)-L-serine residue (CHEBI:64479)
Reaction SMILES (left to right): [H][C@]1([C@H](O)CO)O[C@@](O[C@@H]2C[C@](OC[C@H]3O[C@@H](OC[C@H]4O[C@H](OP(=O)([O-])[O-])[C@H](NC(=O)C[C@H](O)CCCCCCCCCCC)[C@@H](OC(=O)C[C@H](O)CCCCCCCCCCC)[C@@H]4O)[C@H](NC(=O)C[C@@H](CCCCCCCCCCC)OC(=O)CCCCCCC/C=C\CCCCCC)[C@@H](OC(=O)C[C@H](O)CCCCCCCCCCC)[C@@H]3OP(=O)([O-])[O-])(C(=O)[O-])O[C@]([H])([C@H](O)CO)[C@@H]2O)(C(=O)[O-])C[C@@H](O)[C@H]1O.*N[C@@H](COP(=O)([O-])OCC(C)(C)[C@@H](O)C(=O)NCCC(=O)NCCSC(=O)CCCCCCCCCCCCC)C(*)=O>>[H][C@]1([C@H](O)CO)O[C@@](O[C@@H]2C[C@](OC[C@H]3O[C@@H](OC[C@H]4O[C@H](OP(=O)([O-])[O-])[C@H](NC(=O)C[C@H](O)CCCCCCCCCCC)[C@@H](OC(=O)C[C@H](O)CCCCCCCCCCC)[C@@H]4O)[C@H](NC(=O)C[C@@H](CCCCCCCCCCC)OC(=O)CCCCCCC/C=C\CCCCCC)[C@@H](OC(=O)C[C@@H](CCCCCCCCCCC)OC(=O)CCCCCCCCCCCCC)[C@@H]3OP(=O)([O-])[O-])(C(=O)[O-])O[C@]([H])([C@H](O)CO)[C@@H]2O)(C(=O)[O-])C[C@@H](O)[C@H]1O.*N[C@@H](COP(=O)([O-])OCC(C)(C)[C@@H](O)C(=O)NCCC(=O)NCCS)C(*)=O
Status: approved, chemically balanced.
Cross-references: EcoCyc MYRPALMTRAN-RXN; MetaCyc MYRPALMTRAN-RXN

Enzymes curated in Swiss-Prot (1 proteins, 1 organisms):
- Escherichia coli (strain K12): lpxM, Lipid A biosynthesis myristoyltransferase (P24205; curator inference; PMID:10092655)

Literature: PMID:10092655
